RPS12: innate immunity interactions
Curated in InnateDB. Organism: Homo sapiens.

APP interacts with RPS12 (physical association). protein array, PMID 21832049
IKBKG interacts with RPS12 (physical association). protein array, PMID 20098747
RNF2 interacts with RPS12 (physical association). coimmunoprecipitation, epithelial cell, prostate gland, PMID 24457600; affinity chromatography technology, PMID 24457600